N-Glycan biosynthesis
KEGG network element N00820, Homo sapiens
Type: Reference

Definition:
G00009 -- MOGS >> GANAB >> MAN1 >> MGAT1 >> MAN2 >> MGAT2 >> FUT8 >> B4GALT >> ST6GAL -> G00018

Steps:
Step 1: G00009 ((Glc)3 (GlcNAc)2 (Man)9 (Asn)1) is converted or moved to G00018 (DS 3) by MOGS, then GANAB, then MAN1 (MAN1A2, MAN1B1, MAN1A1, MAN1C1), then MGAT1, then MAN2 (MAN2A2, MAN2A1), then MGAT2, then FUT8, then B4GALT (B4GALT1, B4GALT3, B4GALT2), then ST6GAL (ST6GAL1, ST6GAL2).

Metabolites:
  G00009
  DS 3 (G00018)

Genes:
  MOGS; mannosyl-oligosaccharide glucosidase (GeneID 7841)
  GANAB; glucosidase II alpha subunit (GeneID 23193)
  MAN1A2; mannosidase alpha class 1A member 2 (GeneID 10905)
  MAN1B1; mannosidase alpha class 1B member 1 (GeneID 11253)
  MAN1A1; mannosidase alpha class 1A member 1 (GeneID 4121)
  MAN1C1; mannosidase alpha class 1C member 1 (GeneID 57134)
  MGAT1; mannosyl (alpha-1,3-)-glycoprotein beta-1,2-N-acetylglucosaminyltransferase (GeneID 4245)
  MAN2A2; mannosidase alpha class 2A member 2 (GeneID 4122)
  MAN2A1; mannosidase alpha class 2A member 1 (GeneID 4124)
  MGAT2; mannosyl (alpha-1,6-)-glycoprotein beta-1,2-N-acetylglucosaminyltransferase (GeneID 4247)
  FUT8; fucosyltransferase 8 (GeneID 2530)
  B4GALT1; beta-1,4-galactosyltransferase 1 (GeneID 2683)
  B4GALT3; beta-1,4-galactosyltransferase 3 (GeneID 8703)
  B4GALT2; beta-1,4-galactosyltransferase 2 (GeneID 8704)
  ST6GAL1; ST6 beta-galactoside alpha-2,6-sialyltransferase 1 (GeneID 6480)
  ST6GAL2; ST6 beta-galactoside alpha-2,6-sialyltransferase 2 (GeneID 84620)

Network maps:
  N-Glycan biosynthesis (nt06015)

Pathways:
  N-Glycan biosynthesis (hsa00510)
